# CALM1
Type: protein
Organism: Homo sapiens
Identifier: P0DP23
Protein name: Calmodulin-1

Targets:
1. CALM1 up-regulates CAMKK1 by binding. PMID 10770941
2. CALM1 up-regulates CAMKK2 by binding. PMID 9822657
3. CALM1 up-regulates Calcineurin (complex) by binding. PMID 11796223
4. CALM1 up-regulates EEF2K by binding. PMID 11015200
5. CALM1 up-regulates the activity of GEM by binding. PMID 14701738
6. CALM1 up-regulates the activity of KIF1A by binding. PMID 30021165
7. CALM1 up-regulates the activity of NOS3 by binding. PMID 24379783
8. CALM1 up-regulates PP2B (protein family) by binding. PMID 11796223
9. CALM1 up-regulates PPP3CA by binding. PMID 11796223
10. CALM1 up-regulates PPP3CB by binding. PMID 11796223
11. CALM1 up-regulates PPP3CC by binding. PMID 11796223
12. CALM1 down-regulates the activity of SCN8A by binding. PMID 11807557